Ortholog: OTU domain-containing protein 5
KEGG ortholog K12655
Symbol: OTUD5, DUBA
EC: 3.4.19.12

[Pathways]
* RIG-I-like receptor signaling pathway (map04622)

[Diseases]
* Neurodevelopmental disorder with defects of ubiquitin-proteasome system (H02715)

[Functional classification]
* KEGG Orthology (KO) > Brite Hierarchies > Protein families: metabolism > Peptidases and inhibitors
* KEGG Orthology (KO) > Brite Hierarchies > Protein families: genetic information processing > Ubiquitin system
* Enzymes > 3. Hydrolases > 3.4  Acting on peptide bonds (peptidases) > 3.4.19  Omega peptidases > 3.4.19.12  ubiquitinyl hydrolase 1
* Peptidases and inhibitors > Cysteine peptidases > Family C85
* Ubiquitin system > Deubiquitinating enzyme (DUB) > Ubiquitin-specific proteases (UBPs) > OTU

[Genes in model organisms]
* Homo sapiens (human): OTUD5
* Mus musculus (house mouse): Otud5
* Drosophila melanogaster (fruit fly): Duba
* Caenorhabditis elegans (nematode): otub-4
* Arabidopsis thaliana (thale cress): OTLD1
* Rattus norvegicus (rat): Otud5
* Danio rerio (zebrafish): otud5b, otud5a
* Oryza sativa japonica (Japanese rice): 4335795

[Cross-references]
* GO: 0004843

[References]
* Radjacommare R et al. Distinct phylogenetic relationships and biochemical properties of Arabidopsis ovarian tumor-related deubiquitinases support their functional differentiation. Front Plant Sci 5:84 (2014) doi:10.3389/fpls.2014.00084
* Kayagaki N et al. DUBA: a deubiquitinase that regulates type I interferon production. Science 318:1628-32 (2007) doi:10.1126/science.1145918
